Relations of Homo sapiens LY6G6D in Comparative Toxicogenomics Database, through Pathway Commons

LY6G6D is affected by 2-palmitoylglycerol [PMID 37199045]; Lactic Acid [PMID 30851411]; benzo[a]pyrene [PMID 27901495]; thapsigargin [PMID 29453283]; triclosan [PMID 30510588]; tunicamycin [PMID 29453283].